Curated chemical-gene interactions, Comparative Toxicogenomics Database
Organism: Homo sapiens

Interactions in context:
- the compound inhibits the reaction [Lipopolysaccharides results in increased activity of PTGS2 protein] (PMID 21269535)
- the compound inhibits the reaction [[Lipopolysaccharides results in increased activity of PTGS2 protein] which results in increased chemical synthesis of Dinoprostone] (PMID 21269535)
- the compound inhibits the reaction [[Lipopolysaccharides results in increased activity of PTGS2 protein] which results in increased chemical synthesis of Thromboxane A2] (PMID 21269535)
- the compound inhibits the reaction [Lipopolysaccharides results in increased expression of TNF protein] (PMID 21269535)

Compound: 1-phenyl-6,7-dihydroxy-isochroman (MeSH C477354)
